Reaction class: O6a-O7a:*-C1y:C6a-C7a; O6a-O7a:*-C1y:C6a-C7a
KEGG reaction class RC00708 (atom-type changes at the reaction centre, the different atoms and the matched atoms)

[Substrate-product pairs]
- Bilirubin / Bilirubin beta-diglucuronide

[Reactions]
- 2 UDP-glucuronate + Bilirubin <=> 2 UDP + Bilirubin beta-diglucuronide (R02389)

[Pathways]
- Porphyrin metabolism (rn00860)
- Metabolic pathways (rn01100)
- Biosynthesis of secondary metabolites (rn01110)

[Orthologs]
- glucuronosyltransferase [EC:2.4.1.17] (K00699)
